pallidol
Homo sapiens, Comparative Toxicogenomics Database, MeSH C535072

Pallidol results in increased activity of protein:
- NFE2L2 (PMID 25466015)
